(S)-4-hydroxy-3-methylbutanenitrile (cpd46591) in ModelSEED biochemistry

formula C5H9NO, charge 0, mass 99.132; SMILES C[C@H](CO)CC#N; InChIKey ASRMXDBLGXVLGD-YFKPBYRVSA-N

MetaCyc CPD-22482

Formed in:
- O2 + Reduced flavin + isovaleronitrile <=> H2O + H+ + Flavin + (S)-4-hydroxy-3-methylbutanenitrile (rxn57990)
- O2 + 3-Methylbutyraldehyde oxime + Reduced flavin <=> 2 H2O + H+ + Flavin + (S)-4-hydroxy-3-methylbutanenitrile (rxn58311)
Consumed in:
- UDP-glucose + (S)-4-hydroxy-3-methylbutanenitrile <=> UDP + H+ + dihydroosmaronin (rxn59760)